Organism: Homo sapiens
Category: Metabolite Pathway / Metabolic

Description:
Calcium carbonate is a drug that is not metabolized by the human body as determined by current research and biotransformer analysis. Calcium carbonate passes through the liver and is then excreted from the body mainly through the kidney.

Proteins:
Solute carrier organic anion transporter family member 1B1 (SLCO1B1, Q9Y6L6)

Compounds and other labels in the diagram:
Calcium; Carbonate; Liver

References:
PMID 29126136, PMID 10358072, PMID 10601278, PMID 10644574

Pathway: Calcium carbonate Drug Metabolism (SMP0130489)